Regulon: Cobalamin regulon
Organism: Shewanella sp ANA-3
Source: RegPrecise 3
Regulator type: RNA regulatory element
Size: 10 genes in 2 operons
Method: comparative genomics reconstruction; positions are relative to the first gene's start codon
Biological process: Cobalamin biosynthesis
Effector: Adenosylcobalamin
Regulator family: RF00174
Regulog: Cobalamin - Shewanellaceae

Regulated operons:
Operon btuD-btuC-cobT-cobS-cobU-cbiP-btuR-Shewana3_3273-btuF
  Element: CTCAAAGGTCGCAGA... at -348 (score 58.5)
  btuD (Shewana3_3280): Vitamin B12 ABC transporter, ATPase component BtuD
  btuC (Shewana3_3279): Vitamin B12 ABC transporter, permease component BtuC
  cobT (Shewana3_3278): Nicotinate-nucleotide--dimethylbenzimidazole phosphoribosyltransferase (EC 2.4.2.21)
  cobS (Shewana3_3277): Cobalamin synthase
  cobU (Shewana3_3276): Adenosylcobinamide-phosphate guanylyltransferase (EC 2.7.7.62)
  cbiP (Shewana3_3275): Cobyric acid synthase
  btuR (Shewana3_3274): Cob(I)alamin adenosyltransferase (EC 2.5.1.17)
  Shewana3_3273: Hypothetical protein
  btuF (Shewana3_3272): Vitamin B12 ABC transporter, B12-binding component BtuF
Operon btuB
  Element: TTTTTAGTCAACCTT... at -339 (score 74.7)
  btuB (Shewana3_3472): Outer membrane vitamin B12 receptor BtuB
